ST3GAL1 (Homo sapiens): relations recorded in KEGG
The pairs below are inferred automatically from reactions and complexes. Any citations are for those, not for the pair itself.

ST3GAL1 catalyses a step that follows the step catalysed by ADPRM; ENTPD3.